# hsa-miR-1277-3p

Organism: Homo sapiens
Source: miRTarBase
Content: experimentally tested microRNA to target interactions; genes are those of the organism named

Weak evidence from HITS-CLIP, PMID 21572407 (3):
SPRED1, STAM, AHCYL2

Weak evidence from HITS-CLIP, PMID 23824327 (3):
- CALHM5 (calcium homeostasis modulator family member 5)
- METTL1 (methyltransferase 1, tRNA methylguanosine)
- NOTCH1 (notch receptor 1)

Weak evidence from PAR-CLIP, PMID 20371350 (1):
- CAPZA1 (capping actin protein of muscle Z-line subunit alpha 1)

Weak evidence from PAR-CLIP, PMID 21572407 (2):
- PPP4R2 (protein phosphatase 4 regulatory subunit 2)
- RORA (RAR related orphan receptor A)

Weak evidence from PAR-CLIP, PMID 22012620 (1):
- RBMS2 (RNA binding motif single stranded interacting protein 2)

Weak evidence from PAR-CLIP, PMID 23446348 (4):
ARHGEF33 DUSP7 KLHL23 SPATA2

Weak evidence from PAR-CLIP, PMID 24398324 (2):
ZCCHC3, DGS2

Weak evidence from PAR-CLIP, PMID 26701625 (1):
- IFNLR1 (interferon lambda receptor 1)

Weak evidence from PAR-CLIP, PMID 27292025 (1):
- IL6R (interleukin 6 receptor)
